A compound

Properties:
- Formula: C31H52N7O18P3S
- Exact mass: 935.2302
- Mol weight: 935.77

Reactions:
- cis-2-Methyl-5-isopropylhexa-2,5-dienoyl-CoA + H2O <=> this compound (R06411, EC 4.2.1.17)
- trans-2-Methyl-5-isopropylhexa-2,5-dienoyl-CoA + H2O <=> this compound (R06412, EC 4.2.1.17)
- this compound + NAD+ <=> 2,6-Dimethyl-5-methylene-3-oxo-heptanoyl-CoA + NADH + H+ (R06413, EC 1.1.-.-)

Pathways:
- Pinene, camphor and geraniol degradation (map00907)

Classification:
- Lipids > FA  Fatty acyls > FA07 Fatty esters > FA0705 Fatty acyl CoAs

This compound is 3-Hydroxy-2,6-dimethyl-5-methylene-heptanoyl-CoA.
KEGG compound C11947

Cross-references:
- PubChem: 14108
- ChEBI: 29478
- LIPIDMAPS: LMFA07050205
- NIKKAJI: J2.777.895J
